Reaction: 3-beta-D-galactosyl-sn-glycerol (MNXM1105770) [side 1] = 3-beta-D-galactosyl-sn-glycerol (MNXM1105770) [side 2]
Mass and charge balanced. Transport between compartments.

The same reaction in each source database:
- BiGG: Galactosylglycerol [model boundary] = Galactosylglycerol [extracellular]

Names: Exchange of Galactosylglycerol

Source identifiers: BiGG EX_HC01444_e
MetaNetX MNXR189570
